# Histone deacetylase 3 (gene HDAC3, UniProt O15379, HMDBP09108, locus 5q31); also called HD3, RPD3-2, SMAP45

Organism: Homo sapiens
EC: 3.5.1.98, 3.5.1.-
Location: Nucleus
General function: Involved in histone deacetylase activity
Specific function: Responsible for the deacetylation of lysine residues on the N-terminal part of the core histones (H2A, H2B, H3 and H4). Histone deacetylation gives a tag for epigenetic repression and plays an important role in transcriptional regulation, cell cycle progression and developmental events. Histone deacetylases act via the formation of large multiprotein complexes. Probably participates in the regulation of transcription through its binding to the zinc-finger transcription factor YY1; increases YY1 repression activity. Required to repress transcription of the POU1F1 transcription factor
Domains: Hist_deacetyl (PF00850)

## Associated metabolites
Butyric acid (PMID 17258775); Vorinostat (PMID 17694093)

## Gene Ontology
Function: catalytic activity; hydrolase activity, acting on carbon-nitrogen (but not peptide) bonds, in linear amides; histone deacetylase activity; hydrolase activity, acting on carbon-nitrogen (but not peptide) bonds; hydrolase activity
Process: histone deacetylation; metabolic process; macromolecule metabolic process; macromolecule modification; protein modification process; post-translational protein modification; protein amino acid deacetylation

## References
PMID 15489334, PMID 19690332, PMID 15297880, PMID 18655026, PMID 12032081, PMID 10655483, PMID 11533236, PMID 15927959, PMID 9464271, PMID 9346952, PMID 9501169, PMID 10051405, PMID 11006275, PMID 10669754, PMID 10860984, PMID 11466315, PMID 11861901, PMID 10809664, PMID 10944117, PMID 10898795, PMID 11931768, PMID 12628926, PMID 14525983, PMID 19409814